Reaction: vincaleukoblastine = 3',4'-Anhydrovinblastine + H2O
Mass and charge balanced.
Compounds:
- vincaleukoblastine (MNXM5987; chebi:27375), C46H58N4O9, charge 0, SMILES CC[C@]1(O)C[C@H]2CN(CCC3=C(NC4=C3C=CC=C4)[C@@](C(=O)OC)(C3=CC4=C(C=C3OC)N(C)[C@H]3[C@@](O)(C(=O)OC)[C@H](OC(C)=O)[C@]5(CC)C=CCN6CC[C@]43[C@@H]65)C2)C1
- 3',4'-Anhydrovinblastine (MNXM731012; chebi:1322), C46H56N4O8, charge 0, SMILES CCC1=C[C@H]2CN(CCC3=C(NC4=CC=CC=C43)[C@@](C(=O)OC)(C3=CC4=C(C=C3OC)N(C)[C@H]3[C@@](O)(C(=O)OC)[C@H](OC(C)=O)[C@]5(CC)C=CCN6CC[C@]43[C@@H]65)C2)C1
- H2O (WATER; mnx:WATER), H2O, charge 0, SMILES [H]O[H]

The same reaction in each source database:
- MetaCyc: alpha-3',4'-anhydrovinblastine + H2O => vinblastine
- ModelSEED: H2O + 3',4'-Anhydrovinblastine = Vinblastine
- ModelSEED: H2O + alpha-3',4'-anhydrovinblastine = Vinblastine

Names: R05859; RXN-12023.c

Source identifiers: MetaCyc RXN-12023, ModelSEED rxn04090, ModelSEED rxn06987, ModelSEED rxn22319
MetaNetX MNXR117292
